A drug group

Name of this drug group: Lodoxamide
KEGG drug group DG01143

## Members
D08139  Lodoxamide (INN)
D04760  Lodoxamide ethyl (USAN)
D04762  Lodoxamide tromethamine (USAN)  <US>

## Comment
ATC code: S01GX05
